quercetin 4'-O-glucoside (cpd23057) in ModelSEED biochemistry

formula C21H18O12, charge -2, mass 464.0; SMILES O=c1c(O)c(-c2ccc(O[C@@H]3O[C@H](CO)[C@@H](O)[C@H](O)[C@H]3O)c(O)c2)oc2cc([O-])cc([O-])c12; InChIKey OIUBYZLTFSLSBY-HMGRVEAOSA-L

Synonyms: quercetin 4'-O-beta-D-glucoside

MetaCyc CPD-11685; ChEBI 187902

Formed in:
- Quercetin + UDP-GLUCOSE <=> UDP + 2 H+ + quercetin 4'-O-glucoside (rxn21124)
- UDP-glucose + Quercetin <=> UDP + 2 H+ + quercetin 4'-O-glucoside (rxn37030)
- H2O + quercetin 3,4'-O-diglucoside <=> D-Glucose + quercetin 4'-O-glucoside (rxn42448)
Consumed in:
- UDP-glucose + quercetin 4'-O-glucoside <=> UDP + H+ + quercetin 3,4'-O-diglucoside (rxn43496)
- H2O + H+ + quercetin 4'-O-glucoside <=> D-Glucose + Quercetin (rxn46972)
- H2O + H+ + quercetin 4'-O-glucoside <=> beta-D-Glucose + Quercetin (rxn56756)